Candidate Homo sapiens genes, from OCR of the figure and alias matching: BDNF, AVP, VIP, CLOCK

Caption: Functional components of the internal timekeeping system responsible for the regulation of circadian, or 24-hour, rhythms in mammals. The central circadian pacemaker, or “clock,” is located in the brain in the suprachiasmatic nuclei (SCN). These cells contain the “gears” that are necessary for accurate timekeeping. These gears consist of certain genes (e.g., the Period genes and the Cryptochrome genes) that are rhythmically expressed and regulate ciracadian output pathways. These pathways involve various signals that emanate from the SCN, including neuropeptides, such as brain-derived neurotrophic factor (BDNF), arginine vasopressin (AVP), and vasoactive intestinal polypeptide (VIP). These neuropeptides and other output signals act on other brain regions or peripheral organs and result in the generation of overt rhythms in biochemical, physiological, and behavioral processes throughout the body. The retinohypothalamic tract (RHT) is an entrainment, or input, pathway that mediates the synchronization of the circadian clock to the light-dark cycle.
Paper: Developmental Alcohol and Circadian Clock Function. David J. Earnest, et al. Alcohol Res Health. 2001;25(2):136-140. PMC6707130, F1
Pathway figure: Developmental Alcohol and Circadian Clock Function
